Organism: Homo sapiens
Source: OmniPath curated transcription factor targets

Targets, with the resources that list them (2):
- CFTR (CF transmembrane conductance regulator): CollecTRI, DoRothEA, ExTRI, SIGNOR, TRRUST; PMID 20972246
- SLC26A4 (solute carrier family 26 member 4): CollecTRI, DoRothEA, ExTRI, GEREDB, TRRUST; PMID 12642503, 17503324, 19648736

Transcription factor: FOXI1 (forkhead box I1)
